Cofactor and Prosthetic Group Biosynthesis in Staphylococcus aureus subsp. aureus N315
Subsystem of iSB619, a genome-scale metabolic model of Staphylococcus aureus subsp. aureus N315. It holds 25 reactions and 25 genes.

- Chorismate + L-Glutamine → 4-amino-4-deoxychorismate + L-Glutamate in the cytosol. 4-amino-4-deoxychorismate synthase (EC 2.6.1.85), encoded by SA_RS03810.
- Adenosyl cobyrinate diamide + 4 ATP + 4 L-Glutamine + 4 H2O → Adenosyl-cobyric acid + 4 ADP + 4 L-Glutamate + 4 H+ + 4 Phosphate in the cytosol. Adenosylcobyric acid synthase (glutamine-hydrolysing) (EC 6.3.5.10), encoded by SA_RS09800.
- D-Ribulose 5-phosphate → 3,4-dihydroxy-2-butanone 4-phosphate + Formate + H+ in the cytosol. 3,4-Dihydroxy-2-butanone-4-phosphate synthase (EC 4.1.99.12), encoded by SA_RS08945.
- ATP + Coenzyme A + Pimelate → AMP + Pimeloyl-CoA + Diphosphate in the cytosol. 6-carboxyhexanoate-CoA ligase (EC 6.2.1.14), encoded by SA_RS12690.
- L-Alanine + H+ + Pimeloyl-CoA ⇌ 8-Amino-7-oxononanoate + CO2 + Coenzyme A in the cytosol. 8-amino-7-oxononanoate synthase (EC 2.3.1.47), encoded by SA_RS12695.
- 8-Amino-7-oxononanoate + S-Adenosyl-L-methionine ⇌ S-Adenosyl-4-methylthio-2-oxobutanoate + 7,8-Diaminononanoate in the cytosol. Adenosylmethionine-8-amino-7-oxononanoate transaminase (EC 2.6.1.62), encoded by SA_RS12705.
- ATP + CO2 + 7,8-Diaminononanoate ⇌ ADP + Dethiobiotin + 3 H+ + Phosphate in the cytosol. Dethiobiotin synthase (EC 6.3.3.3), encoded by SA_RS12710.
- Dethiobiotin + 2 Sulfur ⇌ Biotin + Hydrogen sulfide in the cytosol. Biotin synthase (EC 2.8.1.6), encoded by SA_RS12700.
- Glycolaldehyde + H2O + Nicotinamide adenine dinucleotide → Glycolate + 2 H+ + Nicotinamide adenine dinucleotide - reduced in the cytosol. Glycolaldehyde dehydrogenase (EC 1.2.1.21), encoded by SA_RS13765.
- 2-Dehydropantoate + H+ + Nicotinamide adenine dinucleotide phosphate - reduced → Nicotinamide adenine dinucleotide phosphate + (R)-Pantoate in the cytosol. 2-dehydropantoate 2-reductase (EC 1.1.1.169), encoded by SA_RS12820 or SA_RS13695.
- H2O + Heme O → 4 H+ + Heme A C49H55FeN4O6 in the cytosol. Heme A synthase (EC 1.3), encoded by SA_RS05460.
- 6-hydroxymethyl dihydropterin + ATP → 6-hydroxymethyl-dihydropterin pyrophosphate + AMP + H+ in the cytosol. 6-hydroxymethyl-dihydropterin pyrophosphokinase (EC 2.7.6.3), encoded by SA_RS02725.
- ATP + (R)-Pantothenate → D-4'-Phosphopantothenate + ADP + H+ in the cytosol. Pantothenate kinase (EC 2.7.1.33), encoded by SA_RS08115.
- D-4'-Phosphopantothenate + CTP + L-Cysteine → N-((R)-4-Phosphopantothenoyl)-L-cysteine + CMP + H+ + Diphosphate in the cytosol. Phosphopantothenate-cysteine ligase (EC 6.3.2.5), encoded by SA_RS05985.
- N-((R)-4-Phosphopantothenoyl)-L-cysteine + H+ → CO2 + Pantetheine 4'-phosphate in the cytosol. Phosphopantothenoylcysteine decarboxylase (EC 4.1.1.36), encoded by SA_RS05985.
- ATP + H+ + Pantetheine 4'-phosphate → Dephospho-CoA + Diphosphate in the cytosol. Pantetheine-phosphate adenylyltransferase (EC 2.7.7.3), encoded by coaD [SA_RS05510].
- ATP + Dephospho-CoA → ADP + Coenzyme A + H+ in the cytosol. Dephospho-CoA kinase (EC 2.7.1.24), encoded by SA_RS08510.
- 1.5 O2 + Protoporphyrinogen IX → 3 H2O + Protoporphyrin in the cytosol. Protoporphyrinogen oxidase (aerobic) (EC 1.3.3.4), encoded by SA_RS09325.
- ATP + Coenzyme A + O-Succinylbenzoate → AMP + Diphosphate + O-Succinylbenzoyl-CoA in the cytosol. O-succinylbenzoate-CoA ligase (EC 6.2.1.26), encoded by SA_RS09085.
- L-Glutamate 1-semialdehyde → 5-Amino-4-oxopentanoate in the cytosol. Glutamate-1-semialdehyde aminotransferase (EC 5.4.3.8), encoded by SA_RS08395 or SA_RS09645.
- 2 5-Amino-4-oxopentanoate → 2 H2O + H+ + Porphobilinogen in the cytosol. Porphobilinogen synthase (EC 4.2.1.24), encoded by SA_RS08400.
- Hydroxymethylbilane → H2O + Uroporphyrinogen III in the cytosol. Uroporphyrinogen-III synthase (EC 4.2.1.75), encoded by SA_RS08405.
- 2 S-Adenosyl-L-methionine + Uroporphyrinogen III → 2 S-Adenosyl-L-homocysteine + Dihydrosirohydrochlorin + H+ in the cytosol. Uroporphyrinogen methyltransferase (EC 2.1.1.107), encoded by SA_RS12540.
- 4 H+ + Uroporphyrinogen III → 4 CO2 + Coproporphyrinogen III in the cytosol. Uroporphyrinogen decarboxylase (uroporphyrinogen III) (EC 4.1.1.37), encoded by SA_RS09335.
- 4 H+ + Uroporphyrinogen I → 4 CO2 + Coproporphyrinogen I in the cytosol. Uroporphyrinogen decarboxylase (uroporphyrinogen I) (EC 4.1.1.37), encoded by SA_RS09335.

Genes: SA_RS03810, SA_RS09800, SA_RS12705, SA_RS12695, SA_RS08945, SA_RS12710, SA_RS12700, SA_RS12690, SA_RS13765, SA_RS08510, SA_RS12820, SA_RS13695, SA_RS05460, SA_RS02725, SA_RS08115, SA_RS08400, SA_RS05985, SA_RS09325, coaD, SA_RS09085, SA_RS08395, SA_RS09645, SA_RS12540, SA_RS08405, SA_RS09335